N-(2-(4-(2-methoxyphenyl)-1-piperazinyl)ethyl)-N-(2-pyridinyl)cyclohexanecarboxamide
Rattus norvegicus, Comparative Toxicogenomics Database, MeSH C090413

N-(2-(4-(2-methoxyphenyl)-1-piperazinyl)ethyl)-N-(2-pyridinyl)cyclohexanecarboxamide results in increased expression of mRNA:
- Arc, Fos, Jun, Junb, Nr4a1 (PMID 19695244)

N-(2-(4-(2-methoxyphenyl)-1-piperazinyl)ethyl)-N-(2-pyridinyl)cyclohexanecarboxamide binds to protein:
- Htr1a (PMID 21126535)

Interactions in context:
- N-(2-(4-(2-methoxyphenyl)-1-piperazinyl)ethyl)-N-(2-pyridinyl)cyclohexanecarboxamide inhibits the reaction [Fluoxetine results in increased expression of CCND1 mRNA] (PMID 18573488)
- N-(2-(4-(2-methoxyphenyl)-1-piperazinyl)ethyl)-N-(2-pyridinyl)cyclohexanecarboxamide inhibits the reaction [Fluoxetine results in increased expression of CCND1 protein] (PMID 18573488)
- N-(2-(4-(2-methoxyphenyl)-1-piperazinyl)ethyl)-N-(2-pyridinyl)cyclohexanecarboxamide inhibits the reaction [Fluoxetine results in increased phosphorylation of and results in increased activity of CREB1 protein] (PMID 18573488)
- [[Remoxipride results in decreased activity of DRD2 protein] co-treated with [N-(2-(4-(2-methoxyphenyl)-1-piperazinyl)ethyl)-N-(2-pyridinyl)cyclohexanecarboxamide results in decreased activity of HTR1A protein]] results in increased susceptibility to Pilocarpine (PMID 15140183)
- N-(2-(4-(2-methoxyphenyl)-1-piperazinyl)ethyl)-N-(2-pyridinyl)cyclohexanecarboxamide promotes the reaction [N-((2,2-dimethyl-2,3-dihydrobenzofuran-7-yloxy)ethyl)-3-(cyclopent-1-enyl)benzylamine results in increased expression of FOSB mRNA] (PMID 19695244)
- N-(2-(4-(2-methoxyphenyl)-1-piperazinyl)ethyl)-N-(2-pyridinyl)cyclohexanecarboxamide inhibits the reaction [Acetaminophen results in increased expression of GHR mRNA] (PMID 17088403)
- Guanosine Diphosphate affects the reaction [Serotonin inhibits the reaction [N-(2-(4-(2-methoxyphenyl)-1-piperazinyl)ethyl)-N-(2-pyridinyl)cyclohexanecarboxamide binds to HTR1A protein]] (PMID 21126535)
- Guanosine Triphosphate affects the reaction [Serotonin inhibits the reaction [N-(2-(4-(2-methoxyphenyl)-1-piperazinyl)ethyl)-N-(2-pyridinyl)cyclohexanecarboxamide binds to HTR1A protein]] (PMID 21126535)
- Magnesium affects the reaction [Serotonin inhibits the reaction [N-(2-(4-(2-methoxyphenyl)-1-piperazinyl)ethyl)-N-(2-pyridinyl)cyclohexanecarboxamide binds to HTR1A protein]] (PMID 21126535)
- Manganese affects the reaction [Serotonin inhibits the reaction [N-(2-(4-(2-methoxyphenyl)-1-piperazinyl)ethyl)-N-(2-pyridinyl)cyclohexanecarboxamide binds to HTR1A protein]] (PMID 21126535)
- N-(2-(4-(2-methoxyphenyl)-1-piperazinyl)ethyl)-N-(2-pyridinyl)cyclohexanecarboxamide binds to and affects the activity of HTR1A protein (PMID 9809859)
- N-(2-(4-(2-methoxyphenyl)-1-piperazinyl)ethyl)-N-(2-pyridinyl)cyclohexanecarboxamide binds to and results in decreased activity of HTR1A protein (PMID 12589378, 15996562, 17530476)
- [N-(2-(4-(2-methoxyphenyl)-1-piperazinyl)ethyl)-N-(2-pyridinyl)cyclohexanecarboxamide binds to and results in decreased activity of HTR1A protein] which results in increased susceptibility to 1-(2,3-dihydro-1,4-benzodioxin-5-yl)-4-((5-(4-fluorophenyl)-3-pyridinyl)methyl)piperazine (PMID 15996562)
- [N-(2-(4-(2-methoxyphenyl)-1-piperazinyl)ethyl)-N-(2-pyridinyl)cyclohexanecarboxamide binds to and results in decreased activity of HTR1A protein] which results in increased susceptibility to bifeprunox (PMID 15996562)
- [N-(2-(4-(2-methoxyphenyl)-1-piperazinyl)ethyl)-N-(2-pyridinyl)cyclohexanecarboxamide binds to and results in decreased activity of HTR1A protein] which results in increased susceptibility to sarizotan (PMID 15996562)
- [N-(2-(4-(2-methoxyphenyl)-1-piperazinyl)ethyl)-N-(2-pyridinyl)cyclohexanecarboxamide binds to and results in decreased activity of HTR1A protein] which results in increased susceptibility to ziprasidone (PMID 15996562)
- N-(2-(4-(2-methoxyphenyl)-1-piperazinyl)ethyl)-N-(2-pyridinyl)cyclohexanecarboxamide inhibits the reaction [[4-(benzodioxan-5-yl)-1-(indan-2-yl)piperazine binds to and results in increased activity of HTR1A] which results in decreased susceptibility to Scopolamine] (PMID 10578133)
- N-(2-(4-(2-methoxyphenyl)-1-piperazinyl)ethyl)-N-(2-pyridinyl)cyclohexanecarboxamide inhibits the reaction [HTR1A protein results in increased susceptibility to 8-hydroxy-2-(N-n-propyl-N-(3'-iodo-2'-propenyl)amino)tetralin] (PMID 18573488)
- N-(2-(4-(2-methoxyphenyl)-1-piperazinyl)ethyl)-N-(2-pyridinyl)cyclohexanecarboxamide inhibits the reaction [HTR1A protein results in increased susceptibility to Fluoxetine] (PMID 18573488)
- N-(2-(4-(2-methoxyphenyl)-1-piperazinyl)ethyl)-N-(2-pyridinyl)cyclohexanecarboxamide inhibits the reaction [HTR1A protein results in increased susceptibility to Risperidone] (PMID 17530476)
- N-(2-(4-(2-methoxyphenyl)-1-piperazinyl)ethyl)-N-(2-pyridinyl)cyclohexanecarboxamide promotes the reaction [Fluoxetine inhibits the reaction [HTR1A protein results in increased uptake of Serotonin]] (PMID 11106871)
- Serotonin inhibits the reaction [N-(2-(4-(2-methoxyphenyl)-1-piperazinyl)ethyl)-N-(2-pyridinyl)cyclohexanecarboxamide binds to HTR1A protein] (PMID 21126535)
- N-(2-(4-(2-methoxyphenyl)-1-piperazinyl)ethyl)-N-(2-pyridinyl)cyclohexanecarboxamide inhibits the reaction [Acetaminophen results in increased expression of IGF1RA mRNA] (PMID 17088403)
- N-(2-(4-(2-methoxyphenyl)-1-piperazinyl)ethyl)-N-(2-pyridinyl)cyclohexanecarboxamide inhibits the reaction [Acetaminophen results in increased phosphorylation of and results in increased activity of MAPK1 protein] (PMID 17088403)
- N-(2-(4-(2-methoxyphenyl)-1-piperazinyl)ethyl)-N-(2-pyridinyl)cyclohexanecarboxamide inhibits the reaction [Fluoxetine results in increased phosphorylation of and results in increased activity of MAPK1 protein] (PMID 18573488)
- N-(2-(4-(2-methoxyphenyl)-1-piperazinyl)ethyl)-N-(2-pyridinyl)cyclohexanecarboxamide inhibits the reaction [Acetaminophen results in increased phosphorylation of and results in increased activity of MAPK3 protein] (PMID 17088403)
- N-(2-(4-(2-methoxyphenyl)-1-piperazinyl)ethyl)-N-(2-pyridinyl)cyclohexanecarboxamide inhibits the reaction [Fluoxetine results in increased phosphorylation of and results in increased activity of MAPK3 protein] (PMID 18573488)
- N-(2-(4-(2-methoxyphenyl)-1-piperazinyl)ethyl)-N-(2-pyridinyl)cyclohexanecarboxamide inhibits the reaction [Acetaminophen results in increased expression of NGFR mRNA] (PMID 17088403)
- N-(2-(4-(2-methoxyphenyl)-1-piperazinyl)ethyl)-N-(2-pyridinyl)cyclohexanecarboxamide inhibits the reaction [Acetaminophen results in decreased expression of SSTR3 mRNA] (PMID 17088403)

Effects on cell and tissue processes:
- N-(2-(4-(2-methoxyphenyl)-1-piperazinyl)ethyl)-N-(2-pyridinyl)cyclohexanecarboxamide inhibits the reaction [1-(4-ethylphenyl-)-N-((2-methoxyphenyl)methyl) propane-2-amine affects excitatory chemical synaptic transmission], in Cerebral Cortex, Neurons, Cells, Cultured (PMID 36738894)
- N-(2-(4-(2-methoxyphenyl)-1-piperazinyl)ethyl)-N-(2-pyridinyl)cyclohexanecarboxamide analog inhibits the reaction [3-(1-hexylcyclobut-1-yl)-6a,7,8,9,10,10a-hexahydro-6,6-dimethyl-6H-dibenzo(b,d)pyran-1,9 diol results in increased muscle contraction], in Lip (PMID 30460515)
- N-(2-(4-(2-methoxyphenyl)-1-piperazinyl)ethyl)-N-(2-pyridinyl)cyclohexanecarboxamide analog inhibits the reaction [8-Hydroxy-2-(di-n-propylamino)tetralin results in increased muscle contraction], in Lip (PMID 30460515)
- N-(2-(4-(2-methoxyphenyl)-1-piperazinyl)ethyl)-N-(2-pyridinyl)cyclohexanecarboxamide inhibits the reaction [8-Hydroxy-2-(di-n-propylamino)tetralin affects positive regulation of behavioral fear response] (PMID 9809859)
- N-(2-(4-(2-methoxyphenyl)-1-piperazinyl)ethyl)-N-(2-pyridinyl)cyclohexanecarboxamide inhibits the reaction [flesinoxan affects positive regulation of behavioral fear response] (PMID 9809859)
